Nutrient dynamics in the Amundsen Sea based on the bacterial functional gene distribution in ASP and SIZ
Unraveling the Complex Planktonic Microbial Community in the Amundsen Sea, Southern Ocean. Dukki Han, et al. Microb Ecol. 2026 Jan 30;89(1). PMC12909479, F9

Potential nutrient dynamics in the Amundsen Sea based on the bacterial functional gene distribution in ASP and SIZ. Frequencies of nitrogen cycling genes involved in nitrogen fixation (nifH), nitrification (amoA), and denitrification (nirK) and genes involved in DNRA were predicted using the PICRUSt2 software. Pathway intensity is indicated by the connecting line thickness

Automatic matches of the figure's words to Homo sapiens gene names (unchecked): CASP1, CES2, SEA, MST1R, SLC25A1, NBL1, SGCG
